T-box(Val) regulon
Clostridium scindens ATCC 35704, RegPrecise 3

Biological process: Amino acid metabolism
Effector: Val-tRNA
Regulator family: RF00230
Regulog: T-box(Val) - Clostridiaceae
Regulator type: RNA regulatory element
Size: 4 genes in 2 operons
Method: comparative genomics reconstruction; positions are relative to the first gene's start codon

Regulated operons:
Operon ilvB1-ilvH2-ilvE1
  Element: GAAATGCTATGACAA... at -326 (score 103.4)
  ilvB1 (CLOSCI_01159): Acetolactate synthase large subunit (EC 2.2.1.6)
  ilvH2 (CLOSCI_01160): Acetolactate synthase small subunit (EC 2.2.1.6)
  ilvE1 (CLOSCI_01161): Branched-chain amino acid aminotransferase (EC 2.6.1.42)
Operon valS
  Element: CGTAAAGGCATTGAA... at -335 (score 98)
  valS (CLOSCI_02273): Valyl-tRNA synthetase (EC 6.1.1.9)
